FADH2 + A = FAD + AH2 + H(+)
Rhea reaction RHEA:58680

Left side:
- FADH2 [FADH2(2−)]: CHEBI:58307; formula C27H33N9O15P2, charge -2; SMILES Cc1cc2c(cc1C)N(C[C@H](O)[C@H](O)[C@H](O)COP(=O)([O-])OP(=O)([O-])OC[C@H]1O[C@@H](n3cnc4c(N)ncnc43)[C@H](O)[C@@H]1O)c1[nH]c(=O)[nH]c(=O)c1N2
- A [hydrogen acceptor]: CHEBI:13193; formula R, charge 0; SMILES *
Right side:
- FAD [FAD(3−)]: CHEBI:57692; formula C27H30N9O15P2, charge -3; SMILES Cc1cc2nc3c(=O)[n-]c(=O)nc-3n(C[C@H](O)[C@H](O)[C@H](O)COP(=O)([O-])OP(=O)([O-])OC[C@H]3O[C@@H](n4cnc5c(N)ncnc54)[C@H](O)[C@@H]3O)c2cc1C
- AH2 [hydrogen donor]: CHEBI:17499; formula H2R, charge 0; SMILES [H]*[H]
- H(+) [hydron]: CHEBI:15378; formula H, charge 1; SMILES [H+]
Reaction SMILES (left to right): CC1=CC2=C(C=C1C)N(C[C@H](O)[C@H](O)[C@H](O)COP(=O)([O-])OP(=O)([O-])OC[C@H]1O[C@@H](N3C=NC4=C3N=CN=C4N)[C@H](O)[C@@H]1O)C1=C(N2)C(=O)NC(=O)N1.*>>CC1=CC2=C(C=C1C)N(C[C@H](O)[C@H](O)[C@H](O)COP(=O)([O-])OP(=O)([O-])OC[C@H]1O[C@@H](N3C=NC4=C3N=CN=C4N)[C@H](O)[C@@H]1O)C1=NC(=O)[N-]C(=O)C1=N2.[H]*[H].[H+]
Status: approved, chemically balanced.
Comment: RHEA:58680 part of RHEA:58676 RHEA:58680 part of RHEA:58688 RHEA:58680 part of RHEA:58696 RHEA:58680 part of RHEA:58712
General form of 2 reaction(s):
- FADH2 + NAD(+) = FAD + NADH + 2 H(+) (RHEA:30147)
- FADH2 + NADP(+) = FAD + NADPH + 2 H(+) (RHEA:30151)
